Pathway: photosynthesis
Organism: Spinacia oleracea (Spinach)

Class: Energy metabolism

Member: Ferredoxin--NADP reductase, chloroplastic, gene PETH, UniProt P00455, EC 1.18.1.2
  2 reduced [2Fe-2S]-[ferredoxin] + NADP(+) + H(+) = 2 oxidized [2Fe-2S]-[ferredoxin] + NADPH [RHEA:20125]
  Cofactors: FAD
  Location: Plastid, chloroplast stroma. Plastid, chloroplast thylakoid membrane; Peripheral membrane protein; Stromal side
  Function: May play a key role in regulating the relative amounts of cyclic and non-cyclic electron flow to meet the demands of the plant for ATP and reducing power.
